SAE1 (Homo sapiens): relations recorded in Comparative Toxicogenomics Database
This database curates links between chemicals and genes. Its gene-to-gene pairs are inferred by rule, often only because both genes are linked to the same chemical, so the cited papers may not show a direct effect.

SAE1 has its expression controlled by FGF2 [PMID 37664457].
SAE1 is affected by Arsenic Trioxide [PMID 25419056]; Bisphenol B [PMID 34186270]; Cuprizon [PMID 34122009]; Enterolactone [PMID 19167446]; all-trans-retinoic acid [PMID 33167477]; benzatropine [PMID 34122009]; benzo[a]pyrene [PMID 27901495]; bisphenol A [PMID 25047013, 25181051, 28159858, 32145629, 37567409]; chloropicrin [PMID 26352163]; cisplatin [PMID 27594783]; cobalt dichloride [PMID 19376846]; coumestrol [PMID 19167446]; cyclosporin A [PMID 25562108]; dexamethasone [PMID 25047013]; doxorubicin [PMID 29803840]; emodin [PMID 16045814]; ezogabine [PMID 34509475]; haloperidol [PMID 34122009]; ivermectin [PMID 32959892]; sodium arsenite [PMID 29361514, 34032870]; sunitinib [PMID 31533062].